Pathway: 1-deoxy-D-xylulose 5-phosphate biosynthesis
Organism: Albidiferax ferrireducens (strain ATCC BAA-621 / DSM 15236 / T118) (Rhodoferax ferrireducens)

Class: Metabolic intermediate biosynthesis

Sub-pathway: 1-deoxy-D-xylulose 5-phosphate from D-glyceraldehyde 3-phosphate and pyruvate
Step 1 of 1: 1-deoxy-D-xylulose-5-phosphate synthase, gene dxs (Rfer_2875), UniProt Q21UG7, EC 2.2.1.7
  D-glyceraldehyde 3-phosphate + pyruvate + H(+) = 1-deoxy-D-xylulose 5-phosphate + CO2 [RHEA:12605]
  Cofactors: Mg(2+), thiamine diphosphate
  Evidence for the pathway: by sequence model
